Curated chemical-gene interactions, Comparative Toxicogenomics Database
Organism: Ovis aries

Effects on cell and tissue processes:
- [bisphenol A results in increased detection of oxidative stress] which results in increased abundance of the compound, in Placenta (PMID 36841186)
- [bisphenol A results in increased detection of oxidative stress] which results in increased abundance of the compound, in Trophoblasts, Cells, Cultured (PMID 36841186)
- Chloroquine promotes the reaction [[bisphenol A results in increased detection of oxidative stress] which results in increased abundance of the compound], in Trophoblasts, Cells, Cultured (PMID 36841186)
- Sirolimus inhibits the reaction [[bisphenol A results in increased detection of oxidative stress] which results in increased abundance of the compound], in Trophoblasts, Cells, Cultured (PMID 36841186)
- 4-phenylbutyric acid inhibits the reaction [[bisphenol A results in increased lipid oxidation] which results in increased abundance of the compound], in Trophoblasts, Cells, Cultured (PMID 37691111)
- [acteoside results in decreased lipid oxidation] which results in decreased abundance of the compound, in Oocytes, Cells, Cultured (PMID 27522010)
- [bisphenol A affects lipid oxidation] which results in increased abundance of the compound, in Placenta (PMID 37691111)
- [bisphenol A results in increased lipid oxidation] which results in increased abundance of the compound, in Trophoblasts, Cells, Cultured (PMID 37691111)
- [Genistein affects lipid oxidation] which results in increased abundance of the compound, in Granulosa Cells, Cells, Cultured (PMID 38578078)
- Tunicamycin promotes the reaction [[bisphenol A results in increased lipid oxidation] which results in increased abundance of the compound], in Trophoblasts, Cells, Cultured (PMID 37691111)

Compound: Malondialdehyde (MeSH D008315)
